Organism: Homo sapiens

Receptors in cell-cell communication lists:
CDH1 (Cadherin-1): listed by Baccin 2019 (via LIANA), Cellinker (via LIANA); most lists have ligand and receptor the other way round
EGFR (Epidermal growth factor receptor): listed by Cellinker (via LIANA)
GHR (Growth hormone receptor): listed by Cellinker (via LIANA)
GNAI2 (Guanine nucleotide-binding protein G(i) subunit alpha-2): listed by Cellinker (via LIANA); most lists have ligand and receptor the other way round
IGF1 (Insulin-like growth factor 1): listed by HPMR (via LIANA); most lists have ligand and receptor the other way round

Ligand: IGF1R
Protein name: Insulin-like growth factor 1 receptor